Pathway: tetrahydrofolate interconversion
Organism: Listeria monocytogenes serotype 4b (strain F2365)

Class: One-carbon metabolism

Member: Formate--tetrahydrofolate ligase, gene fhs (LMOf2365_1906), UniProt Q71YD9, EC 6.3.4.3
  (6S)-5,6,7,8-tetrahydrofolate + formate + ATP = (6R)-10-formyltetrahydrofolate + ADP + phosphate [RHEA:20221]
  Evidence for the pathway: by sequence model
Member: Bifunctional protein FolD, gene folD (LMOf2365_1377), UniProt Q71ZW2, EC 1.5.1.5, 3.5.4.9
  (6R)-5,10-methylene-5,6,7,8-tetrahydrofolate + NADP(+) = (6R)-5,10-methenyltetrahydrofolate + NADPH [RHEA:22812]
  (6R)-5,10-methenyltetrahydrofolate + H2O = (6R)-10-formyltetrahydrofolate + H(+) [RHEA:23700]
  Function: Catalyzes the oxidation of 5,10-methylenetetrahydrofolate to 5,10-methenyltetrahydrofolate and then the hydrolysis of 5,10-methenyltetrahydrofolate to 10-formyltetrahydrofolate.
  Evidence for the pathway: by sequence model
Member: Serine hydroxymethyltransferase, gene glyA (LMOf2365_2512), UniProt Q71WN9, EC 2.1.2.1
  (6R)-5,10-methylene-5,6,7,8-tetrahydrofolate + glycine + H2O = (6S)-5,6,7,8-tetrahydrofolate + L-serine [RHEA:15481]
  Cofactors: pyridoxal 5'-phosphate
  Location: Cytoplasm
  Function: Catalyzes the reversible interconversion of serine and glycine with tetrahydrofolate (THF) serving as the one-carbon carrier. This reaction serves as the major source of one-carbon groups required for the biosynthesis of purines, thymidylate, methionine, and other important biomolecules. Also exhibits THF-independent aldolase activity toward beta-hydroxyamino acids, producing glycine and aldehydes, via a retro-aldol mechanism.
  Evidence for the pathway: by sequence model
